RHEA:54292: protein adenylyltransferase (part 2 of 2)

Enzyme classification: EC 2.7.7.108, protein adenylyltransferase
Equation: L-threonyl-[protein] + ATP = 3-O-(5'-adenylyl)-L-threonyl-[protein] + diphosphate
Left side:
- L-threonyl-[protein]: GENERIC:11060; reactive part L-threonine residue (CHEBI:30013)
- ATP [ATP(4−)]: CHEBI:30616; formula C10H12N5O13P3, charge -4; SMILES Nc1ncnc2c1ncn2[C@@H]1O[C@H](COP(=O)([O-])OP(=O)([O-])OP(=O)([O-])[O-])[C@@H](O)[C@H]1O
Right side:
- 3-O-(5'-adenylyl)-L-threonyl-[protein]: GENERIC:13847; reactive part L-threonine-O-adenyl residue (CHEBI:138113)
- diphosphate [diphosphate(3−)]: CHEBI:33019; formula HO7P2, charge -3; SMILES O=P([O-])([O-])OP(=O)([O-])O
Reaction SMILES (left to right): *N[C@H](C(*)=O)[C@@H](C)O.NC1=NC=NC2=C1N=CN2[C@@H]1O[C@H](COP(=O)([O-])OP(=O)([O-])OP(=O)([O-])[O-])[C@@H](O)[C@H]1O>>*N[C@H](C(*)=O)[C@@H](C)OP(=O)([O-])OC[C@H]1O[C@@H](N2C=NC3=C2N=CN=C3N)[C@H](O)[C@@H]1O.O=P([O-])([O-])OP(=O)([O-])O
Status: approved, chemically balanced.
Gene Ontology function: GO:0070733 AMPylase activity

- Haemophilus influenzae (strain ATCC 51907 / DSM 11121 / KW20 / Rd): HI_0977, Probable protein adenylyltransferase HI_0977 (P44088)
- Hahella chejuensis (strain KCTC 2396): ydiU, Protein nucleotidyltransferase YdiU (Q2SAE6; by sequence model)
- Halalkalibacterium halodurans (strain ATCC BAA-125 / DSM 18197 / FERM 7344 / JCM 9153 / C-125) (Bacillus halodurans): ydiU, Protein nucleotidyltransferase YdiU (Q9K5Z6; by sequence model)
- Herminiimonas arsenicoxydans: ydiU, Protein nucleotidyltransferase YdiU (A4G5V4; by sequence model)
- Hydrogenovibrio crunogenus (strain DSM 25203 / XCL-2) (Thiomicrospira crunogena): ydiU, Protein nucleotidyltransferase YdiU (Q31E14; by sequence model)
- Jannaschia sp. (strain CCS1): ydiU, Protein nucleotidyltransferase YdiU (Q28RE3; by sequence model)
- Klebsiella pneumoniae subsp. pneumoniae (strain ATCC 700721 / MGH 78578): ydiU, Protein nucleotidyltransferase YdiU (A6TAH1; by sequence model)
- Klebsiella variicola (strain 342) (Klebsiella pneumoniae): ydiU, Protein nucleotidyltransferase YdiU (B5XQE2; by sequence model)
- Lachnoclostridium phytofermentans (strain ATCC 700394 / DSM 18823 / ISDg) (Clostridium phytofermentans): ydiU, Protein nucleotidyltransferase YdiU (A9KM34; by sequence model)
- Legionella pneumophila subsp. pneumophila (strain Philadelphia 1 / ATCC 33152 / DSM 7513): drrA, Multifunctional virulence effector protein DrrA (Q5ZSQ3)
- Maridesulfovibrio salexigens (strain ATCC 14822 / DSM 2638 / NCIMB 8403 / VKM B-1763) (Desulfovibrio salexigens): ydiU, Protein nucleotidyltransferase YdiU (C6C1K6; by sequence model)
- Marinomonas sp. (strain MWYL1): ydiU, Protein nucleotidyltransferase YdiU (A6VX63; by sequence model)
- Methylobacillus flagellatus (strain ATCC 51484 / DSM 6875 / VKM B-1610 / KT): ydiU, Protein nucleotidyltransferase YdiU (Q1H0D2; by sequence model)
- Methylococcus capsulatus (strain ATCC 33009 / NCIMB 11132 / Bath): ydiU, Protein nucleotidyltransferase YdiU (Q60B95; by sequence model)
- Methylorubrum extorquens (strain CM4 / NCIMB 13688) (Methylobacterium extorquens): ydiU, Protein nucleotidyltransferase YdiU (B7KWN1; by sequence model)
- Methylorubrum extorquens (strain PA1) (Methylobacterium extorquens): ydiU, Protein nucleotidyltransferase YdiU (A9W9J2; by sequence model)
- Methylorubrum populi (strain ATCC BAA-705 / NCIMB 13946 / BJ001) (Methylobacterium populi): ydiU, Protein nucleotidyltransferase YdiU (B1ZBT6; by sequence model)
- Moritella marina (Vibrio marinus): ydiU, Protein nucleotidyltransferase YdiU (Q9RA11; by sequence model)
- Mus musculus (Mouse): Ficd, Protein adenylyltransferase FICD (Q8BIX9; by similarity); Selenoo, Protein adenylyltransferase SelO, mitochondrial (Q9DBC0; by similarity)
- Mycobacterium sp. (strain JLS): ydiU, Protein nucleotidyltransferase YdiU (A3Q868; by sequence model)
- Mycobacterium sp. (strain KMS): ydiU, Protein nucleotidyltransferase YdiU (A1UNS0; by sequence model)
- Mycobacterium sp. (strain MCS): ydiU, Protein nucleotidyltransferase YdiU (Q1B1D0; by sequence model)
- Mycolicibacterium paratuberculosis (strain ATCC BAA-968 / K-10) (Mycobacterium paratuberculosis): ydiU, Protein nucleotidyltransferase YdiU (Q73V62; by sequence model)
- Mycolicibacterium smegmatis (strain ATCC 700084 / mc(2)155) (Mycobacterium smegmatis): ydiU, Protein nucleotidyltransferase YdiU (A0QV47; by sequence model)
- Myxococcus xanthus (strain DK1622): ydiU, Protein nucleotidyltransferase YdiU (Q1DDZ9; by sequence model)
- Nematostella vectensis (Starlet sea anemone): v1g194069, Protein adenylyltransferase Fic (A7SVT1; by similarity)
- Nitrobacter hamburgensis (strain DSM 10229 / NCIMB 13809 / X14): ydiU, Protein nucleotidyltransferase YdiU (Q1QJ74; by sequence model)
- Nitrobacter winogradskyi (strain ATCC 25391 / DSM 10237 / CIP 104748 / NCIMB 11846 / Nb-255): ydiU, Protein nucleotidyltransferase YdiU (Q3SU34; by sequence model)
- Nitrosococcus oceani (strain ATCC 19707 / BCRC 17464 / JCM 30415 / NCIMB 11848 / C-107): ydiU, Protein nucleotidyltransferase YdiU (Q3JD89; by sequence model)
- Nitrosospira multiformis (strain ATCC 25196 / NCIMB 11849 / C 71): ydiU, Protein nucleotidyltransferase YdiU (Q2Y8V8; by sequence model)
- Nostoc punctiforme (strain ATCC 29133 / PCC 73102): ydiU, Protein nucleotidyltransferase YdiU (B2J918; by sequence model)
- Nostoc sp. (strain PCC 7120 / SAG 25.82 / UTEX 2576): ydiU, Protein nucleotidyltransferase YdiU (Q8YT50; by sequence model)
- Paenarthrobacter aurescens (strain TC1): ydiU, Protein nucleotidyltransferase YdiU (A1R9J0; by sequence model)
- Paraburkholderia phytofirmans (strain DSM 17436 / LMG 22146 / PsJN) (Burkholderia phytofirmans): ydiU, Protein nucleotidyltransferase YdiU (B2T421; by sequence model)
- Paraburkholderia xenovorans (strain LB400): ydiU, Protein nucleotidyltransferase YdiU (Q13YZ6; by sequence model)
- Pectobacterium atrosepticum (strain SCRI 1043 / ATCC BAA-672) (Erwinia carotovora subsp. atroseptica): ydiU, Protein nucleotidyltransferase YdiU (Q6D646; by sequence model)
- Pectobacterium carotovorum subsp. carotovorum (strain PC1): ydiU, Protein nucleotidyltransferase YdiU (C6DKP3; by sequence model)
- Pelagibacter ubique (strain HTCC1062): ydiU, Protein nucleotidyltransferase YdiU (Q4FMU2; by sequence model)
- Photobacterium profundum (strain SS9): ydiU, Protein nucleotidyltransferase YdiU (Q6LQK3; by sequence model)
- Polaromonas sp. (strain JS666 / ATCC BAA-500): ydiU, Protein nucleotidyltransferase YdiU (Q12AE5; by sequence model)
- Pseudarthrobacter chlorophenolicus (strain ATCC 700700 / DSM 12829 / CIP 107037 / JCM 12360 / KCTC 9906 / NCIMB 13794 / A6) (Arthrobacter chlorophenolicus): ydiU, Protein nucleotidyltransferase YdiU (B8H9H0; by sequence model)
- Pseudoalteromonas atlantica (strain T6c / ATCC BAA-1087): ydiU, Protein nucleotidyltransferase YdiU (Q15NS9; by sequence model)
- Pseudoalteromonas translucida (strain TAC 125): ydiU, Protein nucleotidyltransferase YdiU (Q3IJ32; by sequence model)
- Pseudomonas aeruginosa (strain ATCC 15692 / DSM 22644 / CIP 104116 / JCM 14847 / LMG 12228 / 1C / PRS 101 / PAO1): ydiU, Protein nucleotidyltransferase YdiU (Q9HUE6; by sequence model)
- Pseudomonas aeruginosa (strain LESB58): ydiU, Protein nucleotidyltransferase YdiU (B7V3B6; by sequence model)
- Pseudomonas aeruginosa (strain UCBPP-PA14): ydiU, Protein nucleotidyltransferase YdiU (Q02EZ4; by sequence model)
- Pseudomonas entomophila (strain DSM 28517 / CCUG 61470 / CECT 7985 / L48): ydiU, Protein nucleotidyltransferase YdiU (Q1IG73; by sequence model)
- Pseudomonas fluorescens (strain ATCC BAA-477 / NRRL B-23932 / Pf-5): ydiU, Protein nucleotidyltransferase YdiU (Q4KJF3; by sequence model)
- Pseudomonas fluorescens (strain Pf0-1): ydiU, Protein nucleotidyltransferase YdiU (Q3KJ68; by sequence model)
- Pseudomonas fluorescens (strain SBW25): ydiU, Protein nucleotidyltransferase YdiU (C3KBV5; by sequence model)
- Pseudomonas paraeruginosa (strain DSM 24068 / PA7) (Pseudomonas aeruginosa (strain PA7)): ydiU, Protein nucleotidyltransferase YdiU (A6VDE4; by sequence model)
- Pseudomonas putida (strain ATCC 47054 / DSM 6125 / CFBP 8728 / NCIMB 11950 / KT2440): ydiU, Protein nucleotidyltransferase YdiU (Q88CW2; by sequence model)
- Pseudomonas putida (strain ATCC 700007 / DSM 6899 / JCM 31910 / BCRC 17059 / LMG 24140 / F1): ydiU, Protein nucleotidyltransferase YdiU (A5WAA1; by sequence model)
- Pseudomonas putida (strain GB-1): ydiU, Protein nucleotidyltransferase YdiU (B0KN22; by sequence model)
- Pseudomonas putida (strain W619): ydiU, Protein nucleotidyltransferase YdiU (B1J2K5; by sequence model)
- Pseudomonas savastanoi pv. phaseolicola (strain 1448A / Race 6) (Pseudomonas syringae pv. phaseolicola (strain 1448A / Race 6)): ydiU, Protein nucleotidyltransferase YdiU (Q48P81; by sequence model)
- Pseudomonas syringae pv. syringae (strain B728a): ydiU, Protein nucleotidyltransferase YdiU (Q4ZZ58; by sequence model)
- Pseudomonas syringae pv. tomato (strain ATCC BAA-871 / DC3000): ydiU, Protein nucleotidyltransferase YdiU (Q87VB1; by sequence model)
- Ralstonia nicotianae (strain ATCC BAA-1114 / GMI1000) (Ralstonia solanacearum): ydiU, Protein nucleotidyltransferase YdiU (Q8XYL0; by sequence model)
- Rattus norvegicus (Rat): Ficd, Protein adenylyltransferase FICD (Q6AY47; by similarity)
- Rhizobium etli (strain ATCC 51251 / DSM 11541 / JCM 21823 / NBRC 15573 / CFN 42): ydiU, Protein nucleotidyltransferase YdiU (Q2KAV8; by sequence model)
- Rhizobium etli (strain CIAT 652): ydiU, Protein nucleotidyltransferase YdiU (B3PTN1; by sequence model)
- Rhizobium johnstonii (strain DSM 114642 / LMG 32736 / 3841) (Rhizobium leguminosarum bv. viciae): ydiU, Protein nucleotidyltransferase YdiU (Q1MJK8; by sequence model)
- Rhizobium leguminosarum bv. trifolii (strain WSM2304): ydiU, Protein nucleotidyltransferase YdiU (B5ZUP2; by sequence model)
- Rhizobium meliloti (strain 1021) (Ensifer meliloti) (Sinorhizobium meliloti): ydiU, Protein nucleotidyltransferase YdiU (Q92RB2; by sequence model)
- Rhizobium rhizogenes (strain K84 / ATCC BAA-868) (Agrobacterium radiobacter): ydiU, Protein nucleotidyltransferase YdiU (B9JBH4; by sequence model)
- Rhodococcus jostii (strain RHA1): ydiU, Protein nucleotidyltransferase YdiU (Q0SJ74; by sequence model)
- Rhodopirellula baltica (strain DSM 10527 / NCIMB 13988 / SH1): ydiU, Protein nucleotidyltransferase YdiU (Q7UKT5; by sequence model)
- Rhodopseudomonas palustris (strain ATCC BAA-98 / CGA009): ydiU, Protein nucleotidyltransferase YdiU (Q6N5D5; by sequence model)
- Rhodopseudomonas palustris (strain BisB18): ydiU, Protein nucleotidyltransferase YdiU (Q215P8; by sequence model)
- Rhodopseudomonas palustris (strain BisB5): ydiU, Protein nucleotidyltransferase YdiU (Q135R4; by sequence model)
- Rhodopseudomonas palustris (strain HaA2): ydiU, Protein nucleotidyltransferase YdiU (Q2IX60; by sequence model)
- Rhodopseudomonas palustris (strain TIE-1): ydiU, Protein nucleotidyltransferase YdiU (B3Q9Q2; by sequence model)
- Roseobacter denitrificans (strain ATCC 33942 / OCh 114) (Erythrobacter sp. (strain OCh 114)) (Roseobacter denitrificans): ydiU, Protein nucleotidyltransferase YdiU (Q164E9; by sequence model)
- Ruegeria pomeroyi (strain ATCC 700808 / DSM 15171 / DSS-3) (Silicibacter pomeroyi): ydiU, Protein nucleotidyltransferase YdiU (Q5LQK9; by sequence model)
- Ruegeria sp. (strain TM1040) (Silicibacter sp.): ydiU, Protein nucleotidyltransferase YdiU (Q1GI57; by sequence model)
- Saccharophagus degradans (strain 2-40 / ATCC 43961 / DSM 17024): ydiU, Protein nucleotidyltransferase YdiU (Q21HQ5; by sequence model)
- Salmonella agona (strain SL483): ydiU, Protein nucleotidyltransferase YdiU (B5F7F0; by sequence model)
- Salmonella arizonae (strain ATCC BAA-731 / CDC346-86 / RSK2980): ydiU, Protein nucleotidyltransferase YdiU (A9MEQ9; by sequence model)
- Salmonella choleraesuis (strain SC-B67): ydiU, Protein nucleotidyltransferase YdiU (Q57PU1; by sequence model)
- Salmonella dublin (strain CT_02021853): ydiU, Protein nucleotidyltransferase YdiU (B5FJ96; by sequence model)
- Salmonella enteritidis PT4 (strain P125109): ydiU, Protein nucleotidyltransferase YdiU (B5QVV6; by sequence model)
- Salmonella heidelberg (strain SL476): ydiU, Protein nucleotidyltransferase YdiU (B4TGI2; by sequence model)
- Salmonella newport (strain SL254): ydiU, Protein nucleotidyltransferase YdiU (B4T4P0; by sequence model)
- Salmonella paratyphi A (strain AKU_12601): ydiU, Protein nucleotidyltransferase YdiU (B5BA30; by sequence model)
- Salmonella paratyphi A (strain ATCC 9150 / SARB42): ydiU, Protein nucleotidyltransferase YdiU (Q5PH84; by sequence model)
- Salmonella paratyphi B (strain ATCC BAA-1250 / SPB7): ydiU, Protein nucleotidyltransferase YdiU (A9N229; by sequence model)
- Salmonella paratyphi C (strain RKS4594): ydiU, Protein nucleotidyltransferase YdiU (C0Q635; by sequence model)
- Salmonella schwarzengrund (strain CVM19633): ydiU, Protein nucleotidyltransferase YdiU (B4TUG2; by sequence model)
- Salmonella typhi: ydiU, Protein nucleotidyltransferase YdiU (Q8Z6I8; by sequence model)
- Salmonella typhimurium (strain LT2 / SGSC1412 / ATCC 700720): fic, Probable protein adenylyltransferase Fic (P20751); ydiU, Protein nucleotidyltransferase YdiU (Q8ZPS5; by similarity)
- Shewanella baltica (strain OS155 / ATCC BAA-1091): ydiU, Protein nucleotidyltransferase YdiU (A3D9W6; by sequence model)
- Shewanella baltica (strain OS185): ydiU, Protein nucleotidyltransferase YdiU (A6WTL7; by sequence model)
- Shewanella baltica (strain OS195): ydiU, Protein nucleotidyltransferase YdiU (A9L650; by sequence model)
- Shewanella baltica (strain OS223): ydiU, Protein nucleotidyltransferase YdiU (B8E8D7; by sequence model)
- Shewanella denitrificans (strain OS217 / ATCC BAA-1090 / DSM 15013): ydiU, Protein nucleotidyltransferase YdiU (Q12JH7; by sequence model)
- Shewanella frigidimarina (strain NCIMB 400): ydiU, Protein nucleotidyltransferase YdiU (Q088P6; by sequence model)
- Shewanella halifaxensis (strain HAW-EB4): ydiU, Protein nucleotidyltransferase YdiU (B0TKD7; by sequence model)
- Shewanella loihica (strain ATCC BAA-1088 / PV-4): ydiU, Protein nucleotidyltransferase YdiU (A3Q9I6; by sequence model)
- Shewanella pealeana (strain ATCC 700345 / ANG-SQ1): ydiU, Protein nucleotidyltransferase YdiU (A8GZ99; by sequence model)
- Shewanella putrefaciens (strain CN-32 / ATCC BAA-453): ydiU, Protein nucleotidyltransferase YdiU (A4YBN4; by sequence model)
- Shewanella sp. (strain ANA-3): ydiU, Protein nucleotidyltransferase YdiU (A0L1Z0; by sequence model)
- Shewanella sp. (strain MR-4): ydiU, Protein nucleotidyltransferase YdiU (Q0HE08; by sequence model)
- Shewanella sp. (strain MR-7): ydiU, Protein nucleotidyltransferase YdiU (Q0I001; by sequence model)
- Shewanella sp. (strain W3-18-1): ydiU, Protein nucleotidyltransferase YdiU (A1RPL0; by sequence model)
- Shigella boydii serotype 18 (strain CDC 3083-94 / BS512): ydiU, Protein nucleotidyltransferase YdiU (B2U355; by sequence model)
- Shigella boydii serotype 4 (strain Sb227): ydiU, Protein nucleotidyltransferase YdiU (Q321G3; by sequence model)
- Shigella flexneri: ydiU, Protein nucleotidyltransferase YdiU (Q83L33; by sequence model)
- Shigella sonnei (strain Ss046): ydiU, Protein nucleotidyltransferase YdiU (Q3Z253; by sequence model)
- Shouchella clausii (strain KSM-K16) (Alkalihalobacillus clausii): ydiU, Protein nucleotidyltransferase YdiU (Q5WIY8; by sequence model)
- Sinorhizobium fredii (strain NBRC 101917 / NGR234): NGR_a02670, Probable protein adenylyltransferase y4lH (P55548)
- Sphingopyxis alaskensis (strain DSM 13593 / LMG 18877 / RB2256) (Sphingomonas alaskensis): ydiU, Protein nucleotidyltransferase YdiU (Q1GSU5; by sequence model)
- Stutzerimonas stutzeri (strain A1501) (Pseudomonas stutzeri): ydiU, Protein nucleotidyltransferase YdiU (A4VRA3; by sequence model)
- Synechococcus elongatus (strain ATCC 33912 / PCC 7942 / FACHB-805) (Anacystis nidulans R2): ydiU, Protein nucleotidyltransferase YdiU (Q8KPU0; by sequence model)
- Synechococcus sp. (strain ATCC 27144 / PCC 6301 / SAUG 1402/1) (Anacystis nidulans): ydiU, Protein nucleotidyltransferase YdiU (Q5N636; by sequence model)
- Synechocystis sp. (strain ATCC 27184 / PCC 6803 / Kazusa): ydiU, Protein nucleotidyltransferase YdiU (P73436; by sequence model)
- Syntrophotalea carbinolica (strain DSM 2380 / NBRC 103641 / GraBd1) (Pelobacter carbinolicus): ydiU, Protein nucleotidyltransferase YdiU (Q3A7T7; by sequence model)
- Teredinibacter turnerae (strain ATCC 39867 / T7901): ydiU, Protein nucleotidyltransferase YdiU (C5BUK5; by sequence model)
- Thermosynechococcus vestitus (strain NIES-2133 / IAM M-273 / BP-1): ydiU, Protein nucleotidyltransferase YdiU (Q8DIF6; by sequence model)
- Thioalkalivibrio sulfidiphilus (strain HL-EbGR7): ydiU, Protein nucleotidyltransferase YdiU (B8GQ83; by sequence model)
- Thiobacillus denitrificans (strain ATCC 25259 / T1): ydiU, Protein nucleotidyltransferase YdiU (Q3SEY2; by sequence model)
- Tolumonas auensis (strain DSM 9187 / NBRC 110442 / TA 4): ydiU, Protein nucleotidyltransferase YdiU (C4LAV8; by sequence model)
- Trichodesmium erythraeum (strain IMS101): ydiU, Protein nucleotidyltransferase YdiU (Q115Q9; by sequence model)
- Trichormus variabilis (strain ATCC 29413 / PCC 7937) (Anabaena variabilis): ydiU, Protein nucleotidyltransferase YdiU (Q3MED4; by sequence model)
- Variovorax paradoxus (strain S110): ydiU, Protein nucleotidyltransferase YdiU (C5CNS8; by sequence model)
- Vibrio atlanticus (strain LGP32) (Vibrio splendidus (strain Mel32)): ydiU, Protein nucleotidyltransferase YdiU (B7VL54; by sequence model)
- Vibrio campbellii (strain ATCC BAA-1116): ydiU, Protein nucleotidyltransferase YdiU (A7MV92; by sequence model)
- Vibrio cholerae serotype O1 (strain ATCC 39315 / El Tor Inaba N16961): ydiU, Protein nucleotidyltransferase YdiU (Q9KQR7; by sequence model)
- Vibrio vulnificus (strain CMCP6): ydiU, Protein nucleotidyltransferase YdiU (Q8DG12; by sequence model)
- Vibrio vulnificus (strain YJ016): ydiU, Protein nucleotidyltransferase YdiU (Q7MMI2; by sequence model)
- Xanthomonas campestris pv. campestris (strain 8004): ydiU, Protein nucleotidyltransferase YdiU (Q4UVM9; by sequence model)
- Xanthomonas campestris pv. campestris (strain ATCC 33913 / DSM 3586 / NCPPB 528 / LMG 568 / P 25): ydiU, Protein nucleotidyltransferase YdiU (Q8P8F8; by sequence model)
- Xanthomonas campestris pv. campestris (strain B100): ydiU, Protein nucleotidyltransferase YdiU (B0RS12; by sequence model)
- Xanthomonas citri pv. citri (strain 306): ydiU, Protein nucleotidyltransferase YdiU (Q8PJY5; by sequence model)
- Xanthomonas euvesicatoria pv. vesicatoria (strain 85-10) (Xanthomonas campestris pv. vesicatoria): ydiU, Protein nucleotidyltransferase YdiU (Q3BSE3; by sequence model)
- Xanthomonas oryzae pv. oryzae (strain KACC10331 / KXO85): ydiU, Protein nucleotidyltransferase YdiU (Q5GZ99; by sequence model)
- Xanthomonas oryzae pv. oryzae (strain MAFF 311018): ydiU, Protein nucleotidyltransferase YdiU (Q2P2A9; by sequence model)
- Xanthomonas oryzae pv. oryzae (strain PXO99A): ydiU, Protein nucleotidyltransferase YdiU (B2SHR2; by sequence model)
- Xenopus tropicalis (Western clawed frog) (Silurana tropicalis): ficd, Protein adenylyltransferase FICD (B4F6I5; by similarity)
- Xylella fastidiosa (strain 9a5c): ydiU, Protein nucleotidyltransferase YdiU (Q9PA99; by sequence model)
- Xylella fastidiosa (strain Temecula1 / ATCC 700964): ydiU, Protein nucleotidyltransferase YdiU (Q87A39; by sequence model)
- Yersinia pestis (strain Pestoides F): ydiU, Protein nucleotidyltransferase YdiU (A4TIN1; by sequence model)
- Yersinia pseudotuberculosis serotype I (strain IP32953): ydiU, Protein nucleotidyltransferase YdiU (Q66A11; by sequence model)
- Yersinia pseudotuberculosis serotype IB (strain PB1/+): ydiU, Protein nucleotidyltransferase YdiU (B2K5K6; by sequence model)
- Yersinia pseudotuberculosis serotype O:1b (strain IP 31758): ydiU, Protein nucleotidyltransferase YdiU (A7FHI1; by sequence model)
- Yersinia pseudotuberculosis serotype O:3 (strain YPIII): ydiU, Protein nucleotidyltransferase YdiU (B1JJ37; by sequence model)

Literature: PMID:30270044, PMID:20410310, PMID:19039103
